Reactions and enzymes of one metabolic pathway
1. phosphatidylethanolamine + ATP + H2O + reduced two electron carrier = plasmenylethanolamine + H2O + ADP + phosphate + oxidized electron carrier + H+
   enzyme:  (EC 4.2.1)
   note: natural substrates, generic
   ids: MetaCyc RXN-22836
Gene names in square brackets are Swiss-Prot proteins with that EC number.

Pathway: plasmalogen biosynthesis II (anaerobic) (MetaCyc pathway; reactions matched in BKMS-react)